Organism: Homo sapiens
Source: miRTarBase
Content: experimentally tested microRNA to target interactions; genes are those of the organism named

Repressed targets with strong evidence (107):
- ADAM12 (ADAM metallopeptidase domain 12): Luciferase reporter assay, Microarray, Northern blot, qRT-PCR (site UGCUGUGCUGUGCUAUGGUGCUC); Luciferase reporter assay, Microarray, qRT-PCR (site CUUUAAGGUGCUAU); Luciferase reporter assay, qRT-PCR, Western blot; PMID 20971881, 19956414, 25886595
- AKT2 (AKT serine/threonine kinase 2): Immunofluorescence, Immunohistochemistry, Luciferase reporter assay, Northern blot, qRT-PCR, Western blot (site gacUUGGUUUCGUUUGGUGCUa, gacUUGGUUUCGUUACCACGAa); Immunofluorescence, Luciferase reporter assay, qRT-PCR, Microarray, Western blot (site TGGTGCTG); PMID 25428377, 25263462
- AKT3 (AKT serine/threonine kinase 3): Luciferase reporter assay (site GAUU-UGGUGCUA); Luciferase reporter assay, Western blotting, qRT-PCR; PMID 25784815, 32045877
- ANGPTL4 (angiopoietin like 4): Luciferase reporter assay, qRT-PCR (site GAUACACUCAUGGUGCUGUUGUAGG); PMID 23354167
- AQP4 (aquaporin 4): Immunofluorescence, Luciferase reporter assay, qRT-PCR, Western blot (site aaccugauucucuucggugcuag, aaccugauucucuucugcugagg); PMID 26126866
- BACE1 (beta-secretase 1): Luciferase reporter assay, Western blot (site UCCUCUGGAGCUUUGCAGCCAAGGUGCUAAAA, UCCUCUGGAGCUUUGCAGCCAAGGaaaUAAAA); PMID 18434550
- BCL2 (BCL2 apoptosis regulator): Luciferase reporter assay, qRT-PCR, Western blot (site UCUUCCUGAAAUGCAGUGGUGCUU, UCUUCCUGAAAUGCAGACCACGAU); Luciferase reporter assay (site UCUUCCUGAAAUGCAGUGGUGCUU); PMID 20041405, 23894561
- BMP1 (bone morphogenetic protein 1): ELISA, GFP reporter assay, qRT-PCR; Luciferase reporter assay, Microarray, qRT-PCR (site UCUGGCCGGACAGAACUGGUGCU); PMID 21273536, 19956414
- C1QTNF6 (C1q and TNF related 6): PAR-CLIP, luciferasereporterassay, westernblotting, qrt-pcr; PMID 31955152
- CCND2 (cyclin D2): Immunofluorescence, Immunohistochemistry, Luciferase reporter assay, Northern blot, qRT-PCR, Western blot (site ACUAAUUUUUGGUGCUGAUUGGAU, ACUAAUUUUACCACGAGAUUGGAU); qRT-PCR, Western blot; PMID 24130168, 26393798
- CCNE1 (cyclin E1): Luciferase reporter assay, Immunoprecipitaion (IP), Immunofluorescence, qRT-PCR; PMID 33679655
- CDC42 (cell division cycle 42): Luciferase reporter assay, Western blot (site AACAUGUUCCCCAUCUGGUGCUC, AACAUGUUCCCCAUCUGGGUAGC); qRT-PCR, Western blot; PMID 19079265, 20507733
- CDK6 (cyclin dependent kinase 6): qRT-PCR, Luciferase reporter assay, Western blot; Luciferase reporter assay, qRT-PCR, Western blot, Reporter assay;Western blot;qRT-PCR (site CAGAAUGCUCUGUUUUGGUGCUU, CUGGAUGUCUUACUGGGUGCUAG); Immunohistochemistry, Luciferase reporter assay, qRT-PCR; GFP reporter assay (site CAGAAUGCUCUGUMUGGUGCUU, CUGGAUGUCUUACUGGGUGC); Luciferase reporter assay, Western blot; PMID 19850741, 20086245, 23591808, 28368401, 27230400
- COL10A1 (collagen type X alpha 1 chain): Luciferase reporter assay; PMID 22745231
- COL1A1 (collagen type I alpha 1 chain): Immunoblot, Luciferase reporter assay, qRT-PCR (site CCAUUUUAUACCAAAGGUGCUAC, UGGGGAGGGAAUCACUGGUGCUA); Luciferase reporter assay, qRT-PCR, Western blot; Microarray, qRT-PCR, Western blot (site CCAUUUUAUACCAAAGGUGCUAC, UGGGGAGGGAAUCACUGGUGCUA); Luciferase reporter assay (site CGUGCUA); Reporter assay; ELISA, Immunohistochemistry, Luciferase reporter assay, qRT-PCR, Western blot (site GGTGCT); Immunoblot, Luciferase reporter assay, qRT-PCR, Western blot, Microarray, Other, Reporter assay; Luciferase reporter assay, Western blotting, qRT-PCR (site TGTGAATTTTTCTAAAGGTGCTA); PMID 19913496, 20657750, 22297492, 23478036, 21769867, 23221517, 27895107, 19342382, 35530352
- COL3A1 (collagen type III alpha 1 chain): Luciferase reporter assay, qRT-PCR, Western blot; Luciferase reporter assay; Luciferase reporter assay, qRT-PCR, Western blot, Other, Microarray; PMID 20657750, 22745231, 20201077
- COL4A1 (collagen type IV alpha 1 chain): Luciferase reporter assay, qRT-PCR, Western blot; Luciferase reporter assay; Luciferase reporter assay (site GGTGCT, GGTGAT); PMID 20657750, 22745231, 27666438
- COL4A2 (collagen type IV alpha 2 chain): Luciferase reporter assay; Other, Luciferase reporter assay; PMID 22745231, 19342382
- COL5A1 (collagen type V alpha 1 chain): Luciferase reporter assay, Western blotting, qRT-PCR (site CTTGTGGCTCTCTTGTGGTGCTA); PMID 35530352
- COL5A2 (collagen type V alpha 2 chain): Luciferase reporter assay; PMID 22745231
- COL5A3 (collagen type V alpha 3 chain): Luciferase reporter assay (site uggugcu); Luciferase reporter assay, Other; PMID 23478036, 19342382
- CTNNBIP1 (catenin beta interacting protein 1): Luciferase reporter assay (site uggugcu); Luciferase reporter assay, Other, HITS-CLIP; PMID 23478036, 19342382
- DNAJB11 (DnaJ heat shock protein family (Hsp40) member B11): Immunoprecipitaion, Luciferase reporter assay, Western blot; PMID 17637574
- DNM3OS (DNM3 opposite strand/antisense RNA): Luciferase reporter assay, Western blotting, Microarray, Immunofluorescence, qRT-PCR (site AAUACUGUGUUUUUUUGGUGCUG); PMID 31694982
- DNMT1 (DNA methyltransferase 1): qRT-PCR, Western blot; PMID 23179556
- DNMT3A (DNA methyltransferase 3 alpha): Luciferase reporter assay, Western blot, qRT-PCR, Reporter assay;Other (site uacaacccGAcUUCAuAAUGGUGCUu); Luciferase reporter assay (site aacccgacuucauaauggugcuu, aacccgacuucauaaucuu); Immunohistochemistry, Microarray, Western blot; qRT-PCR, Western blot; Immunohistochemistry, Luciferase reporter assay, qRT-PCR, Western blot; Luciferase reporter assay, qRT-PCR, Western blot; Immunohistochemistry, Luciferase reporter assay, qRT-PCR, Western blot (site GTTTGTGGATGGTGGCATTGGTGCTC, GTTTGTGGATGGTGGCATGTCGTAGC); Luciferase reporter assay, Western blot, qRT-PCR, Immunohistochemistry, Microarray, Other, Reporter assay;Other; PMID 17890317, 19211935, 20643754, 21266537, 23179556, 23100393, 25874772, 27832631, 18986979
- DNMT3B (DNA methyltransferase 3 beta): Luciferase reporter assay, Western blot, qRT-PCR, Reporter assay;Other (site cuuuuACUcUUCuuacUGGUGCUa); Luciferase reporter assay; Luciferase reporter assay (site UUUUACUCUUCUUACUGGUGCUA); qRT-PCR, Western blot; Immunohistochemistry, Luciferase reporter assay, qRT-PCR, Western blot; Immunohistochemistry, Luciferase reporter assay, qRT-PCR, Western blot (site TCTATGCCAAGAGTATGGTGCTA, TCTATGCCAAGAGTAGTCGTAGA); Luciferase reporter assay, qRT-PCR, Western blot (site cuuuaccuaauuacaggugcuauu, cuuuuaccuaauuacagaaccuauu); Luciferase reporter assay (site GGUGCUA); PMID 17890317, 18996365, 19211935, 21266537, 23179556, 23100393, 27832631, 26404322, 25784815
- DUSP2 (dual specificity phosphatase 2): Luciferase reporter assay (site uggugcu); PMID 23478036
- ELAVL1 (ELAV like RNA binding protein 1): Luciferase reporter assay; PMID 27089893
- ESR1 (estrogen receptor 1): Western blot; PMID 19706389
- FBN1 (fibrillin 1): Luciferase reporter assay; PMID 22745231
- FGA (fibrinogen alpha chain): Luciferase reporter assay; PMID 20570858
- FGB (fibrinogen beta chain): Luciferase reporter assay; PMID 20570858
- FGG (fibrinogen gamma chain): ELISA, Flow, Luciferase reporter assay; PMID 20570858
- FOS (Fos proto-oncogene, AP-1 transcription factor subunit): Western blot; PMID 23254643
- GATA3 (GATA binding protein 3): Luciferase reporter assay, qRT-PCR; PMID 23354167
- GRN (granulin precursor): ELISA, Luciferase reporter assay, qRT-PCR, Western blot, Reporter assay;Western blot;Other (site GGACCCUGUGGCCA, GGACCUGUGGCCAGACACUU); PMID 20479936
- GSK3B (glycogen synthase kinase 3 beta): Luciferase reporter assay; PMID 21501592
- HBP1 (HMG-box transcription factor 1): Luciferase reporter assay, Western blotting, qRT-PCR; PMID 31473844
- HDAC4 (histone deacetylase 4): Luciferase reporter assay (site uggugcu); Luciferase reporter assay; ChIP immunoprecipitation, Immunocytochemistry, Luciferase reporter assay, qRT-PCR, Western blot; Luciferase reporter assay, Other, ChIP immunoprecipitation, Immunocytochemistry, qRT-PCR, Western blot; PMID 23478036, 27022108, 27196750, 32681233, 19342382
- HIF3A (hypoxia inducible factor 3 subunit alpha): Flow cytometry, Immunohistochemistry (IHC), In situ hybridization, Luciferase reporter assay, qRT-PCR, Western blotting (site CUUUCUUUCUACAGAUGGUGCUA); PMID 32296392
- HMGA2 (high mobility group AT-hook 2): Immunofluorescence, Immunohistochemistry, Luciferase reporter assay, qRT-PCR, Western blot; PMID 21224353
- HMGB1 (high mobility group box 1): Luciferase reporter assay, qRT-PCR, Western blotting; PMID 33527767
- HMGCR (3-hydroxy-3-methylglutaryl-CoA reductase): Luciferase reporter assay, qRT-PCR, Western blot; PMID 28112179
- HUWE1 (HECT, UBA and WWE domain containing E3 ubiquitin protein ligase 1): Luciferase reporter assay, Western blotting, qRT-PCR; PMID 32045877
- IFNG (interferon gamma): Luciferase reporter assay; Luciferase reporter assay (site UCAGGAGAUUUCAUGCCUGGUGCUU, UCAGGAGAUCCGAUGCCUGAAACUU); PMID 22772450, 27812842
- IL32 (interleukin 32): Luciferase reporter assay (site gccgcaggucugaccuggugcug, gccgcagcucugaccuacgcgug); PMID 23729669
- ITGA6 (integrin subunit alpha 6): Luciferase reporter assay, qRT-PCR (site AACAGCAAACAGGUGCUAAUUUGUU); Luciferase reporter assay, qRT-PCR, Western blot (site GAGCAACAGCAAACAGGUGCUAA, GAGCAACAGCAAACAA); PMID 23354167, 24091622
- ITGB1 (integrin subunit beta 1): Luciferase reporter assay, qRT-PCR (site CUUUAAUUCCUGGUGCUCCUUUAUCA); PMID 23354167
- KDM2A (lysine demethylase 2A): ChIP-seq, Immunoprecipitaion, Luciferase reporter assay, qRT-PCR, Western blot; PMID 27497248
- KIF1B (kinesin family member 1B): Luciferase reporter assay, qRT-PCR, Western blot; PMID 26823729
- LAMC1 (laminin subunit gamma 1): Microarray, qRT-PCR, Western blot; PMID 27852308
- LAMC2 (laminin subunit gamma 2): Luciferase reporter assay, qRT-PCR, Western blot (site GCCCAUUCAGAGCUAUGGUGCUU, UGGCUGGGAAGACUAUGGUGCUG); PMID 24091622
- LASP1 (LIM and SH3 protein 1): Microarray, qRT-PCR, Western blot; PMID 27852308
- LIN7A (lin-7 cell polarity scaffold A): Luciferase reporter assay, qRT-PCR (site GCCGCUGUGUCUAUUUGGUGCUA); PMID 38957040
- LOX (lysyl oxidase): Luciferase reporter assay, qRT-PCR (site UGGAUACACUUGGUGCUGAGGAAGG); Luciferase reporter assay; PMID 23354167, 22745231
- LOXL2 (lysyl oxidase like 2): Luciferase reporter assay, qRT-PCR (site AGCUCAGACUUGGUGCUUCCCUAUC); PMID 23354167
- LOXL4 (lysyl oxidase like 4): Luciferase reporter assay, qRT-PCR (site CCCCUCUAAGUGGUGCUUUGCAAAU); PMID 23354167
- LRP6 (LDL receptor related protein 6): Luciferase reporter assay; PMID 27089893
- MCL1 (MCL1 apoptosis regulator, BCL2 family member): Luciferase reporter assay, Western blot, Immunofluorescence, Reporter assay;Other (site CAGGCUAGUCUAACCAUGGUGCUAUUAUA, CAGGCUAGUCUAACCAUGGUCCUAUUAUA); qRT-PCR, Luciferase reporter assay, Western blot (site AGGCUAGUCUAACCAUGGUGCUA); Luciferase reporter assay, qRT-PCR, Western blot (site CAGGCUAGUCUAACGAUGGUGCUA); Immunohistochemistry, Microarray, Western blot; Luciferase reporter assay, qRT-PCR, Western blot; Luciferase reporter assay (site CUAGAGUCUUAACCAUGGUGCUA); Luciferase reporter assay; Luciferase reporter assay,  Western blot, qRT-PCR; Western blot; ELISA, Immunofluorescence, Immunohistochemistry, qRT-PCR, Western blot (site AAAAGCAGGCUAGUCUAACCAUGGUGCUA); Luciferase reporter assay, Western blot, Immunofluorescence, qRT-PCR, Immunohistochemistry, Microarray, Other, Reporter assay;Other, PAR-CLIP,  Western blot; PMID 17404574, 19850741, 20041405, 20643754, 20657750, 23894561, 24155920, 24992675, 27063186, 28190086, 20144549, 19347736
- MEN1 (menin 1): Luciferase reporter assay; PMID 25317587
- MMP15 (matrix metallopeptidase 15): Luciferase reporter assay, qRT-PCR; PMID 21305051
- MMP2 (matrix metallopeptidase 2): Luciferase reporter assay, qRT-PCR, Western blot (site UGCUUUGGGCUGCCCUGGUGCUG); Western blot; Immunofluorescence, Immunohistochemistry, Luciferase reporter assay, Northern blot, qRT-PCR, Western blot (site UGCUUUGGGCUGCCCUGGUGCUG, UGCUUUGGGCUGCCCACCACGAG); Luciferase reporter assay, qRT-PCR (site UGGGCUGCCCUGGUGCUCCACUCUU); Luciferase reporter assay; Luciferase reporter assay, qRT-PCR, Western blot (site UGGUGCU); PMID 20657750, 23254643, 24130681, 24130168, 24147037, 23354167, 22745231, 26063204
- MMP24 (matrix metallopeptidase 24): Luciferase reporter assay, qRT-PCR; PMID 21305051
- MMP9 (matrix metallopeptidase 9): Luciferase reporter assay, qRT-PCR (site UCCGAGGGAAAGGUGCUAGCUGGCC); PMID 23354167
- MYC (MYC proto-oncogene, bHLH transcription factor): Immunoblot, Luciferase reporter assay; PMID 26180082
- MYCN (MYCN proto-oncogene, bHLH transcription factor): Reporter assay; PMID 21654684
- NASP (nuclear autoantigenic sperm protein): Luciferase reporter assay, Western blot; PMID 22080513
- NCOA3 (nuclear receptor coactivator 3): Western blot; PMID 19706389
- NID1 (nidogen 1): Luciferase reporter assay, Microarray, Northern blot, qRT-PCR (site CUUAAUGUUUUGUUUUGGUGCUC); PMID 20971881
- NKIRAS2 (NFKB inhibitor interacting Ras like 2): Luciferase reporter assay, Microarray, qRT-PCR (site UAUGGUGCUC); PMID 19956414
- NOTCH2 (notch receptor 2): Microarray, luciferasereporterassay, westernblotting, qrt-pcr (site UAGCACCAUUUGAAAUCAGUGUU); PMID 32077168
- PATZ1 (POZ/BTB and AT hook containing zinc finger 1): Luciferase reporter assay; PMID 27125250
- PDGFA (platelet derived growth factor subunit A): Luciferase reporter assay, qRT-PCR (site UACUAUGUAUGGUGCUUCAUUGC); PMID 23354167
- PDGFB (platelet derived growth factor subunit B): Luciferase reporter assay, qRT-PCR (site CGGACGGCCAAUGGUGCUUCCCUCACC); PMID 23354167
- PDGFC (platelet derived growth factor C): Luciferase reporter assay, qRT-PCR (site CUUCCUUGUAUGGUGCUAGAGCUUA); PMID 23354167
- PDGFRA (platelet derived growth factor receptor alpha): Luciferase reporter assay, qRT-PCR (site UGAGACCACAAUGGUGCUGUUGAAUGA); PMID 23354167
- PDGFRB (platelet derived growth factor receptor beta): Luciferase reporter assay, qRT-PCR (site AUAUUAAACUUGGUGCUUCUCACUGA); Luciferase reporter assay; PMID 23354167, 22745231
- PER1 (period circadian regulator 1): Luciferase reporter assay, qRT-PCR, Western blot (site GGACCAUGGAGUCCCUGGUGCUG); PMID 24578160
- PIK3CG (phosphatidylinositol-4,5-bisphosphate 3-kinase catalytic subunit gamma): Microarray, qRT-PCR, Western blot (site AGAGGCCUUUAACCUGGUGCUU); PMID 22297492
- PIK3R1 (phosphoinositide-3-kinase regulatory subunit 1): Western blot; Flow, Luciferase reporter assay, qRT-PCR, Western blot, ChIP-PCR (site AGAGGCCUUUAACCAUGGUGCUA, UCAGAUUAAACCCUUUGGUGCUA); Other, Western blot; PMID 24147037, 25356754, 19079265
- PPIC (peptidylprolyl isomerase C): Microarray, qRT-PCR, Western blot; PMID 27852308
- PPP1R13B (protein phosphatase 1 regulatory subunit 13B): Luciferase reporter assay, Western blot (site AGAGGCCUUUAACCAUGGUGCUU, AGAGGCCUUUAACCAUGGGUAGU); PMID 19079265
- PTEN (phosphatase and tensin homolog): Immunoblot, Immunofluorescence, qRT-PCR, Western blot, Western blot;Microarray;Other (site CAUAUUGGUGCU); qRT-PCR, Western blot; Luciferase reporter assay, qRT-PCR, Western blot (site UGGUGCU); Luciferase reporter assay, Western blotting, qRT-PCR (site UUUUUUAAAGCAUAUUGGUGCUA); PMID 21359530, 23179556, 26063204, 35260041
- RAX (retina and anterior neural fold homeobox): Luciferase reporter assay, Western blot; PMID 21897745
- ROBO1 (roundabout guidance receptor 1): Luciferase reporter assay, Western blotting, qRT-PCR, in vitro cullelar assays, ELISA (site CAUUGAUUUUAUAAU UGGUGCUA); PMID 36277474
- S100B (S100 calcium binding protein B): Luciferase reporter assay, qRT-PCR, Northern blot (site TTTTTCACTGATTTCAAATGGTGCTA); PMID 19102781
- SERPINH1 (serpin family H member 1): Luciferase reporter assay; Luciferase reporter assay, qRT-PCR, Western blot (site GCUCCUGA--GACACAUGGGUGCUA); Immunofluorescence, Luciferase reporter assay, qRT-PCR, Western blot (site CUCCUGAGACACAUGGGUGCUAU); PMID 22745231, 25744716, 27477081
- SFPQ (splicing factor proline and glutamine rich): Immunoprecipitaion, Luciferase reporter assay, Western blot; PMID 17637574
- SLMAP (sarcolemma associated protein): Luciferase reporter assay, Western blotting, qRT-PCR, ELISA (site AGGUGCUA); PMID 36936522
- SNAI3 (snail family transcriptional repressor 3): Luciferase reporter assay, Western blot (site UCGGGGGCCCAAGUGGGGUGCUC); PMID 22402125
- SP1 (Sp1 transcription factor): Immunoblot, Luciferase reporter assay, qRT-PCR (site GCUUAGGGGAGCCCUGGUGCUA); qRT-PCR, ChIP, Western blot; Luciferase reporter assay; Microarray, qRT-PCR, Western blot (site GCUUAGGGGGAGCCCUGGUGCUA); qRT-PCR, Western blot (site gcuuagggggagcccuggugcua); Immunoblot, Luciferase reporter assay, qRT-PCR, ChIP, Western blot, Microarray, Other; PMID 19913496, 20385359, 19211935, 22297492, 23435408, 19008416
- SPARC (secreted protein acidic and cysteine rich): Luciferase reporter assay; PMID 22745231
- SRGAP2 (SLIT-ROBO Rho GTPase activating protein 2): Luciferase reporter assay, Western blotting, qRT-PCR, in vitro cullelar assays, ELISA (site UGUCUUCCCCAUCUCUGGUGCUC); PMID 36277474
- STAT3 (signal transducer and activator of transcription 3): Luciferase reporter assay, qRT-PCR, Western blot, Immunohistochemistry (site AGCCUCCUUGGUGCUU, AGCCUCCUACCACGAU); Luciferase reporter assay, Western blotting, qRT-PCR; Luciferase reporter assay, Western blotting, qRT-PCR (site AGUUAACAGCCUCCUUGGUGCUU); Luciferase reporter assay, Western blotting, qRT-PCR (site agccuccuUGGUGCUu); PMID 26175849, 31448882, 32653922, 36303071
- TBX21 (T-box transcription factor 21): Luciferase reporter assay; PMID 22772450
- TCL1A (TCL1 family AKT coactivator A): Luciferase reporter assay; Luciferase reporter assay, Microarray, qRT-PCR, Western blot (site ACCAGTGGTCTCACATGGTGCTA); Luciferase reporter assay, Microarray, qRT-PCR, Western blot, Other; PMID 17707831, 17178851, 21029776, 20357824
- TDG (thymine DNA glycosylase): Luciferase reporter assay, qRT-PCR, Western blot (site GAAUGGUGCUu, uaCUCUCAUUUAAACUGGUGCUu); PMID 23857059
- TET1 (tet methylcytosine dioxygenase 1): qRT-PCR, Luciferase reporter assay, Western blot; Luciferase reporter assay, qRT-PCR, Western blot (site auCACUCAGUUUGGUGCUu, uaCACAG-CUUCUGGUGCUu); Luciferase reporter assay, Western blot (site A-GGUGCU, UGGUGCU); PMID 19850741, 23857059, 26776158
- TET2 (tet methylcytosine dioxygenase 2): Luciferase reporter assay; Luciferase reporter assay, qRT-PCR, Western blot; PMID 24120864, 26404510
- TGFB1 (transforming growth factor beta 1): ELISA, GFP reporter assay, qRT-PCR; ELISA, Immunohistochemistry, Luciferase reporter assay, qRT-PCR, Western blot (site GGTGCT); PMID 21273536, 27895107
- TGFB2 (transforming growth factor beta 2): ELISA, GFP reporter assay, qRT-PCR; Luciferase reporter assay, qRT-PCR (site UCCGGUUUUGUGGUGCUCUAGUGGUAA); ELISA, GFP reporter assay, qRT-PCR, Luciferase reporter assay, westernblotting; PMID 21273536, 23354167, 31850164
- TGFB3 (transforming growth factor beta 3): Luciferase reporter assay, qRT-PCR (site CCUGGAAGCAGGUGCUACAUGCCAA); PMID 23354167
- TNFAIP3 (TNF alpha induced protein 3): Luciferase reporter assay, Western blot; PMID 27199349
- TRIM44 (TRIM family member 44): Luciferase reporter assay, Immunoprecipitaion (IP), Immunofluorescence, qRT-PCR; PMID 33679655
- VEGFA (vascular endothelial growth factor A): Luciferase reporter assay, qRT-PCR (site AUUUAUUUAUUGGUGCUACUGUUUAU); Immunohistochemistry, Luciferase reporter assay, qRT-PCR, Western blot (site UGGUGCU); ELISA, Luciferase reporter assay, Other, PAR-CLIP, qRT-PCR, westernblotting (site UUAUCAUUUAUUUAUUGGUGCUA); Luciferase reporter assay, Western blotting, qRT-PCR (site UUAUCAUUUAUUUAUUGGUGCUA); PMID 23354167, 28222438, 31737629, 37026504
- YWHAE (tyrosine 3-monooxygenase/tryptophan 5-monooxygenase activation protein epsilon): Luciferase reporter assay, Western blotting, qRT-PCR (site UGUUGCUGAAAAGCAUGGUGCUG); PMID 35928803

Tested and not found to be a functional target (1):
- IMPDH1 (inosine monophosphate dehydrogenase 1): Reporter assay; PMID 17724173

Weak evidence from CLASH, PMID 23622248 (25):
NUS1, CCSAP, RPS4X, RSL24D1, CLDN1, SMARCC1, PIGN, CECR2, HP1BP3, MKI67, RUNDC3B, MRPS35, CALU, IFIH1, NREP, LRP10, TPT1, B4GALT5, PRKAA1, NNT, SCAF8, CIT, KIAA1671, TPD52L2, RACK1

Weak evidence from HITS-CLIP, PMID 19536157 (5):
COLEC10, FAM193A, GARIN1A, IFRD1, MAPKBP1

Weak evidence from HITS-CLIP, PMID 21572407 (1):
OTUD4

Weak evidence from HITS-CLIP, PMID 23313552 (12):
- ASXL2 (ASXL transcriptional regulator 2)
- CBX2 (chromobox 2)
- CNBP (CCHC-type zinc finger nucleic acid binding protein)
- FBRS (fibrosin)
- INSIG1 (insulin induced gene 1)
- PRY (PTPN13 like Y-linked)
- PRY2 (PTPN13 like Y-linked 2)
- SEC31A (SEC31 homolog A, COPII component)
- TRIM72 (tripartite motif containing 72)
- ZFP91 (ZFP91 zinc finger protein, atypical E3 ubiquitin ligase)
- ZFPM1 (zinc finger protein, FOG family member 1)
- ZNF850 (zinc finger protein 850)

Weak evidence from HITS-CLIP, PMID 23824327 (10):
COX7A2L, ENTPD1, EPHX2, MRM3, PIGS, RAB11FIP1, TESPA1, YAE1, YY2, ZNF286A

Weak evidence from HITS-CLIP, PMID 27418678 (1):
- METTL15 (methyltransferase 15, mitochondrial 12S rRNA N4-cytidine)

Weak evidence from HITS-CLIP, PMID 28735896 (2):
- SAMTOR (S-adenosylmethionine sensor upstream of mTORC1)
- ZBTB34 (zinc finger and BTB domain containing 34)

Weak evidence from Microarray, PMID 22942087 (10):
- SOX12 (SRY-box transcription factor 12)
- COL2A1 (collagen type II alpha 1 chain)
- TGIF2 (TGFB induced factor homeobox 2)
- CSGALNACT2 (chondroitin sulfate N-acetylgalactosaminyltransferase 2)
- MAP2K6 (mitogen-activated protein kinase kinase 6)
- COL7A1 (collagen type VII alpha 1 chain)
- COL15A1 (collagen type XV alpha 1 chain)
- COL4A6 (collagen type IV alpha 6 chain)
- PPARD (peroxisome proliferator activated receptor delta)
- COL4A5 (collagen type IV alpha 5 chain)

Weak evidence from Microarray, qRT-PCR, PMID 22815788 (9):
CRYBG1 RIOK3 EMP1 TUBB2A AMFR PHACTR2 MXD1 SNX24 DSC2

Weak evidence from PAR-CLIP, PMID 20371350 (2):
- SPRTN (SprT-like N-terminal domain)
- CBX6 (chromobox 6)

Weak evidence from PAR-CLIP, PMID 21572407 (12):
- ZBTB5 (zinc finger and BTB domain containing 5)
- RNF138 (ring finger protein 138)
- CDC23 (cell division cycle 23)
- FEM1B (fem-1 homolog B)
- TMTC3 (transmembrane O-mannosyltransferase targeting cadherins 3)
- ISG20L2 (interferon stimulated exonuclease gene 20 like 2)
- PTP4A1 (protein tyrosine phosphatase 4A1)
- LIMS1 (LIM zinc finger domain containing 1)
- WWTR1 (WW domain containing transcription regulator 1)
- MAZ (MYC associated zinc finger protein)
- PLAG1 (PLAG1 zinc finger)
- SH3GLB1 (SH3 domain containing GRB2 like, endophilin B1)

Weak evidence from PAR-CLIP, PMID 22012620 (7):
C21orf91 CASP8 DDX6 ENPP2 FJX1 GOLGA7 HECW1

Weak evidence from PAR-CLIP, PMID 22291592 (4):
PPY, TMEM237, GLDN, SLC7A5P2

Weak evidence from PAR-CLIP, PMID 23446348 (4):
GAS2L3, MDM2, DYNLT1, RTL6

Weak evidence from PAR-CLIP, PMID 23592263 (38):
REST, KCTD15, CAND1, RAB40C, CTC1, CALM3, ULBP2, RAET1L, P3H1, WDR26, HDGF, NAA40, FSCN1, REL, VHL, COMMD2, ABCE1, SGK1, TRAM2, MORF4L2, CSRNP2, KLHDC3, SLC29A2, TET3, MIDEAS,
R3HDM4, AMER1, CCDC117, BTG2, RPL22, SLC16A1, BBC3, FRK, EEIG2, SLC2A14, NEDD9, CCNA2, CCNT2

Weak evidence from PAR-CLIP, PMID 24398324 (2):
CDC42SE1, MORF4L1

Weak evidence from PAR-CLIP, PMID 26701625 (13):
- AGAP1 (ArfGAP with GTPase domain, ankyrin repeat and PH domain 1)
- CD276 (CD276 molecule)
- DENND6A (DENN domain containing 6A)
- DOT1L (DOT1 like histone lysine methyltransferase)
- EREG (epiregulin)
- FAM53C (family with sequence similarity 53 member C)
- FMNL3 (formin like 3)
- ID3 (inhibitor of DNA binding 3)
- KDM6B (lysine demethylase 6B)
- ODAPH (odontogenesis associated phosphoprotein)
- QTMAN (queuosine-tRNA mannosyltransferase)
- RHBDD1 (rhomboid domain containing 1)
- TNRC18 (trinucleotide repeat containing 18)

Weak evidence from PAR-CLIP, PMID 27292025 (5):
SURF2, UBE2Q1, GLRX3, EDC3, SLC30A10

Weak evidence from qRT-PCR, PMID 25744716 (3):
COL6A3, LAMA2, THBS2

microRNA: hsa-miR-29b-3p
